MNXR152681: 3 Hexaprenyl 4 5 dihydroxybenzoate hydroxylase mitochondrial

Reaction: 2 3,4-dihydroxy-5-(all-trans-hexaprenyl)benzoate = 2 4-hydroxy-3-(all-trans-decaprenyl)benzoate + O2
Not balanced or not checked.
Compounds:
- 3,4-dihydroxy-5-(all-trans-hexaprenyl)benzoate (MNXM2783; chebi:58373), C37H53O4, charge -1, SMILES CC(C)=CCC/C(C)=C/CC/C(C)=C/CC/C(C)=C/CC/C(C)=C/CC/C(C)=C/CC1=CC(C(=O)[O-])=CC(O)=C1O
- 4-hydroxy-3-(all-trans-decaprenyl)benzoate (MNXM733937; chebi:84503), C57H85O3, charge -1, SMILES CC(C)=CCC/C(C)=C/CC/C(C)=C/CC/C(C)=C/CC/C(C)=C/CC/C(C)=C/CC/C(C)=C/CC/C(C)=C/CC/C(C)=C/CC/C(C)=C/CC1=CC(C(=O)[O-])=CC=C1O
- O2 (MNXM735438; chebi:15379), O2, charge 0, SMILES O=O

The same reaction in each source database:
- BiGG 3OPHB5Hm (3 Hexaprenyl 4 5 dihydroxybenzoate hydroxylase mitochondrial): 3 Hexaprenyl 4 5 dihydroxybenzoate C37H53O4 = 0.5 O2 O2 + 3 Hexaprenyl 4 hydroxybenzoate C37H53O3
